Organism: Homo sapiens
Type: enzyme
EC: 3.1.1.84, 3.1.1.1, 3.1.1.56
Location: Endoplasmic reticulum lumen
General function: Lipid transport and metabolism
Specific function: Involved in the detoxification of xenobiotics and in the activation of ester and amide prodrugs. Shows high catalytic efficiency for hydrolysis of cocaine, 4-methylumbelliferyl acetate, heroin and 6-monoacetylmorphine.
Domains: COesterase (PF00135)

Reactions:
A carboxylic ester + Water = an alcohol + a carboxylate (experimental data)
reaction R08220 (experimental data)
reaction R08255 (experimental data)
reaction R08258 (experimental data)

Associated metabolites:
Benzoic acid; Carbon dioxide; Water; Ecgonine methyl ester; Tridecanoic acid; Myristic acid; Palmitic acid; Heptadecanoyl CoA; Stearic acid; Arachidonic acid; Arachidic acid; Heptadecanoic acid; Pentadecanoic acid; Cocaine; 4-Methylumbelliferyl acetate; 4-Methylumbelliferone; Acetic acid; Capecitabine; 5'-Deoxy-5-fluorocytidine; 1-Pentanol; Irinotecan; SN-38; 1,4'-Bipiperidine-1'-carboxylic acid; NPC; 4-Amino-1-piperidinecarboxylic acid

Pathways:
Drug metabolism - other enzymes (map00983); Heroin Action Pathway (SMP00407); Heroin Metabolism Pathway (SMP00623); Irinotecan Action Pathway (SMP00433); Irinotecan Metabolism Pathway (SMP00600); Mycophenolic Acid Metabolism Pathway (SMP00652)

Gene Ontology:
Biological process: catabolic process
Cellular component: endoplasmic reticulum lumen; endoplasmic reticulum
Molecular function: carboxylesterase activity; methylumbelliferyl-acetate deacetylase activity; methyl salicylate esterase activity; methyl jasmonate esterase activity; methyl indole-3-acetate esterase activity; retinyl-palmitate esterase activity

References:
PMID 19159218, PMID 15489334, PMID 17974005, PMID 15616553, PMID 9144407, PMID 9169443, PMID 12721789, PMID 15618752

Protein: Cocaine esterase (gene CES2, UniProt O00748, HMDBP00498, locus 16q22.1); also called CE-2, hCE-2, Carboxylesterase 2, Methylumbelliferyl-acetate deacetylase 2